Organism: Homo sapiens
Source: UniProt family, family

Members (3):
- OPRPN, SMR3A, SMR3B

Category: PROL1/PROL3